SynGO synapse annotation of Pld1
GO-CAM causal activity model. Organism: Rattus norvegicus.
Rationale: This study provides some evidence that PLD1 is present at the synapse. PLD1b was detected in the PM fraction of subcellular fractionation from synaptosomes (figure 1A). No controls for the fractionation were provided, which makes it hard to tell what the fractions really contain. The antibody does not show cross-reactivity with PLD2 in HEK cell lysates (figure 2). The study also includes some confocal microscopy on cultured neurons, but this is of unsufficient quality for annotation.. Experimental description: Synaptosomes prepared from rat brain according to Huttner et al.(16).
Gene products: Pld1

Annotated activities:
1. activity of Pld1 [cell fractionation, immunodetection assay, qualitative western immunoblotting: PMID 11752468]
   occurs in: synapse (part of brain) [PMID 11752468]